# yxcED

Organism: Bacillus subtilis 168
Source: DBTBS 4.1

Genes
Genes Synonyms Direction Genome position Function COG ID
yxcE
+ 4086802..4087452

 
yxcD
+ 4087456..4087764

 

Operon evidence: Northern blotting (1.2 kb transcript)
Reference: Akbar S, et al. (1999), Yoshida K, et al. (2000)

Promoters

No Data

Terminator

Terminator sequence Absolute position Position from stop codon Free energy [kcal/mol] Downstream of
TCAAACCTTACTCCGCGCGGGTAAGGTTTTTTTAATGGTTT
     >>>>>>>>     <<<<<<<<
4087781..4087801
17..37
-11.5
yxcD
